# Glucocorticoid receptor (NR3C1, UniProt P04150)

Organism: Homo sapiens

## Reactions it takes part in
Prednisolone + Glucocorticoid receptor => Glucocorticoid receptor + Prednisolone
Cortisol + Glucocorticoid receptor => Glucocorticoid receptor (NR3C1)+Cortisol complex